MIE-B: Photoactivation / photoproduct formation leading to ROS generation
Key event 2388, AOP-Wiki

Level of organisation: Molecular
Downstream events: KE1: Altered steroidogenesis (gene/protein level); Increase, Oxidative Stress; Elevated mitochondrial ROS and dysfunction

Part of:
- organic UV filter and its Photoproducts reproductive toxicity pathways (AOP 616, as molecular initiating event)